Regulon: Lrp regulon
Organism: Escherichia coli K-12 MG1655
Source: RegulonDB 14.5 (part 4 of 4)
Regulator type: transcription factor
Targets: 362 genes (130 activated, 175 repressed, 57 both)
Site symmetry: inverted-repeat
Sequences: binding site in capitals, flanks in lower case
Lrp, "Leucine-responsive regulatory protein," is a dual transcriptional regulator for at least 10% of the genes in Escherichia coli . These genes are involved in amino acid biosynthesis and catabolism, nutrient transport, pili synthesis, and other cellular functions, including 1-carbon metabolism . In addition, Lrp affects nearly three-fourths of the genes induced upon entry into stationary phase . Lrp might also play a topological role in dynamic DNA packaging . Lrp can act as a repressor or activator for its target genes. Binding of leucine can affect these activities in three different ways: leucine either potentiates, antagonizes, or has no discernible effect upon Lrp action . It is believed that Lrp senses the presence of rich nutrition based on the concentration of leucine and positively regulates genes that function during famine and negatively regulates genes that function during a feast . Lrp forms a mixture of octamers and hexadecamers .
Encoded by: lrp
Also called: LstR; Mbf; OppI; RblA; Lss; Lrs; Ihb; Lrp; LivR; AlsB
Active forms: Lrp, DNA-binding transcriptional dual regulator Lrp-L-leucine
Effectors that activate it: L-leucine

Regulated transcription units and genes:
- ompC (promoter ompCp1, sigma70): ompC, outer membrane porin C
    repressor, site gtttttctgtGGTAGCACAGAATAAtgaaaagtgt at -376.0 from the transcription start; strong evidence (binding of purified proteins; gene expression analysis). PMID 1346534, 8002608
    repressor, site taaagaagggTAAAAAAAACCGAATgcgaggcatc at -340.5 from the transcription start; strong evidence (binding of purified proteins; gene expression analysis). PMID 1346534, 8002608
    repressor, site ggcatccggtTGAAATAGGGGTAAAcagacattca at -311.5 from the transcription start; strong evidence (binding of purified proteins; gene expression analysis). PMID 1346534, 8002608
    repressor, site ttcagaaatgAATGACGGTAATAAAtaaagttaat at -280.5 from the transcription start; strong evidence (binding of purified proteins; gene expression analysis). PMID 1346534, 8002608
    repressor, site tttggggagaATGGACTTGCCGACTgattaatgag at 2.0 from the transcription start; strong evidence (binding of purified proteins; gene expression analysis). PMID 1346534, 8002608
    repressor when bound to L-leucine, site gcaaataaagGCATATAACAGAgggttaataa at 64.5 from the transcription start; strong evidence (binding of purified proteins; gene expression analysis). PMID 1346534, 8002608
    repressor, site gagggttaatAACATGAAAGTTAAAgtactgtccc at 86.0 from the transcription start; strong evidence (binding of purified proteins; gene expression analysis). PMID 1346534, 8002608
    repressor, site tatcatattcGTGTTGGATTATTCTgcatttttgg at -29.5 from the transcription start; strong evidence (binding of purified proteins; automated inference based on similarity to consensus sequences; gene expression analysis). PMID 1346534, 8002608, 8521047
- serC (promoter serCp1, sigma70): serC, phosphoserine/phosphohydroxythreonine aminotransferase
    activator, site gggtgacctgACAGTAAAAACATCGgctttttgct at -134.0 from the transcription start; confirmed evidence (automated inference based on sequence pattern discovery; high-throughput chip-chip evidence; high-throughput chip-seq evidence; a person inferred or reviewed a computer inference of sequence function based on similarity to a consensus sequence.; site mutation; high-throughput expression microarray evidence; high-throughput rna-seq evidence; gene expression analysis; chip-seq evidence used in manual assertion). PMID 19052235, 30420454, 9171388
- ilvL (promoter ilvLp2, sigma70): ilvL, ilvXGMEDA operon leader peptide
    repressor when bound to L-leucine, site aagacccccgCACCGAAAGGTCcgggggtttt at 167.5 from the transcription start; strong evidence (high-throughput chip-seq evidence; site mutation; high-throughput rna-seq evidence; chip-seq evidence used in manual assertion). PMID 30420454, 8900118
    repressor, site tttttgacctTAAAAACATAACCGAggagcagaca at 200.0 from the transcription start; strong evidence (high-throughput chip-seq evidence; site mutation; high-throughput rna-seq evidence; chip-seq evidence used in manual assertion). PMID 30420454, 8900118
    repressor, site acaatgaataACAGCACAAAATTCTgtttctcaag at 232.0 from the transcription start; confirmed evidence (high-throughput chip-seq evidence; a person inferred or reviewed a computer inference of sequence function based on similarity to a consensus sequence.; site mutation; high-throughput rna-seq evidence; chip-seq evidence used in manual assertion). PMID 30420454, 8900118
- ompC (promoter ompCp2): ompC, outer membrane porin C
    repressor, site gtttttctgtGGTAGCACAGAATAAtgaaaagtgt at -342.0 from the transcription start; strong evidence (binding of purified proteins; gene expression analysis). PMID 1346534, 8002608
    repressor, site taaagaagggTAAAAAAAACCGAATgcgaggcatc at -306.5 from the transcription start; strong evidence (binding of purified proteins; gene expression analysis). PMID 1346534, 8002608
    repressor, site ggcatccggtTGAAATAGGGGTAAAcagacattca at -277.5 from the transcription start; strong evidence (binding of purified proteins; gene expression analysis). PMID 1346534, 8002608
    repressor, site ttcagaaatgAATGACGGTAATAAAtaaagttaat at -246.5 from the transcription start; strong evidence (binding of purified proteins; gene expression analysis). PMID 1346534, 8002608
    repressor, site tttgttttgaCATTCAGTGCTGTCAaatacttaag at -174.0 from the transcription start; strong evidence (binding of purified proteins; gene expression analysis). PMID 1346534, 8002608
    repressor, site tatcatattcGTGTTGGATTATTCTgcatttttgg at 5.5 from the transcription start; strong evidence (binding of purified proteins; automated inference based on similarity to consensus sequences; gene expression analysis). PMID 1346534, 8002608, 8521047
    repressor, site tttggggagaATGGACTTGCCGACTgattaatgag at 36.0 from the transcription start; strong evidence (binding of purified proteins; gene expression analysis). PMID 1346534, 8002608
    repressor, site agcaaataaaGGCATATAACAGAGGgttaataaca at 98.5 from the transcription start; strong evidence (binding of purified proteins; gene expression analysis). PMID 1346534, 8002608
    repressor, site gagggttaatAACATGAAAGTTAAAgtactgtccc at 120.0 from the transcription start; strong evidence (binding of purified proteins; gene expression analysis). PMID 1346534, 8002608
- fimAICDFGH (promoter fimAp, sigma70): fimA, type 1 fimbriae major subunit; fimR2, small regulatory RNA FimR2; fimI, putative fimbrial protein FimI; fimC, type 1 fimbriae periplasmic chaperone; fimD, type I fimbriae usher protein; fimF, type 1 fimbriae minor subunit FimF; fimG, type 1 fimbriae minor subunit FimG; fimH, type 1 fimbriae D-mannose specific adhesin
    activator, site gacgcatcttCCTCATTCTTCTCTCcaaaaaccac at 173.0 from the transcription start; confirmed evidence (high-throughput chip-seq evidence; binding of purified proteins; site mutation; high-throughput rna-seq evidence; chip-seq evidence used in manual assertion). PMID 30420454, 9515701
    activator, site aagataacaaTAGAATATTAAGCCAacaaataaac at 235.0 from the transcription start; confirmed evidence (high-throughput chip-seq evidence; electrophoretic mobility shift assay with purified protein evidence; binding of purified proteins; site mutation; high-throughput rna-seq evidence; chip-seq evidence used in manual assertion; high-throughput dna affinity purification (dap) sequencing). PMID 30420454, 36748578, 7916011, 9515701, 34824476
    activator, site ccacctcatgCAATATAAACATCTAtaaataaaga at 204.0 from the transcription start; confirmed evidence (automated inference based on sequence pattern discovery; high-throughput chip-chip evidence; high-throughput chip-seq evidence; electrophoretic mobility shift assay with purified protein evidence; binding of purified proteins; site mutation; high-throughput expression microarray evidence; high-throughput rna-seq evidence; chip-seq evidence used in manual assertion; high-throughput dna affinity purification (dap) sequencing). PMID 19052235, 30420454, 36748578, 7916011, 9515701, 34824476
- fimE (promoter fimEp, sigma70): fimE, regulator for fimA
    activator; weak evidence (gene expression analysis). PMID 7916011, 9515701
- micF (promoter micFp1, sigma70): micF, small regulatory RNA MicF
    repressor, site gatgcctcgcATTCGGTTTTTTTTAcccttcttta at 87.5 from the transcription start; strong evidence (binding of purified proteins; gene expression analysis). PMID 11601842, 1346534, 8002608
    repressor when bound to L-leucine, site acacttttcaTTATTCTGTGCTaccacagaaa at 122.0 from the transcription start; strong evidence (binding of purified proteins; gene expression analysis). PMID 11601842, 8002608
    repressor, site tgaatgtctgTTTACCCCTATTTCAaccggatgcc at 58.5 from the transcription start; strong evidence (binding of purified proteins; gene expression analysis). PMID 11601842, 1346534, 8002608
    repressor, site attaactttaTTTATTACCGTCATTcatttctgaa at 27.5 from the transcription start; strong evidence (binding of purified proteins; gene expression analysis). PMID 11601842, 1346534, 8002608
- lrp (promoter lrpp, sigma70): lrp, DNA-binding transcriptional dual regulator Lrp
    repressor, site ataaccatgcATGTAAATACCATGTttaccgtgct at 49.0 from the transcription start; strong evidence (a person inferred or reviewed a computer inference of sequence function based on similarity to a consensus sequence.; site mutation; chip-seq evidence used in manual assertion). PMID 1532173, 8144448, 8521047, 30420454
    repressor, site aatatctggcATGTTGTACTAAAAAtcgatgtttt at -56.0 from the transcription start; strong evidence (binding of cellular extracts; site mutation; chip-seq evidence used in manual assertion; high-throughput dna affinity purification (dap) sequencing). PMID 8144448, 30420454, 34824476
    repressor, site aaacattcgaGGAAGAAAAAAAACAgtattcttat at 8.0 from the transcription start; strong evidence (automated inference based on similarity to consensus sequences; gene expression analysis; chip-seq evidence used in manual assertion). PMID 18405378, 30420454
    repressor, site cagtattcttATATGCGCATAACCATGcatgtaaata at 32.0 from the transcription start; strong evidence (automated inference based on similarity to consensus sequences; gene expression analysis; chip-seq evidence used in manual assertion). PMID 18405378, 30420454
- gltBDF (promoter gltBp, sigma70): gltB, glutamate synthase subunit GltB; gltD, glutamate synthase subunit GltD; gltF, periplasmic protein GltF
    activator, site cctttatgacAGTCAGGAATTGACTgtttctctaa at -152.0 from the transcription start; confirmed evidence (binding of purified proteins; high-throughput chip-seq evidence; a person inferred or reviewed a computer inference of sequence function based on similarity to a consensus sequence.; site mutation; high-throughput rna-seq evidence; chip-seq evidence used in manual assertion). PMID 17233899, 30420454, 3326786, 9236118
    activator, site caattaaggcAGTATAAAATGCTGGttttgtcgtc at -215.0 from the transcription start; confirmed evidence (binding of purified proteins; automated inference based on sequence pattern discovery; high-throughput chip-chip evidence; high-throughput chip-seq evidence; a person inferred or reviewed a computer inference of sequence function based on similarity to a consensus sequence.; site mutation; high-throughput expression microarray evidence; high-throughput rna-seq evidence; chip-seq evidence used in manual assertion; high-throughput dna affinity purification (dap) sequencing). PMID 17233899, 19052235, 30420454, 3326786, 9236118, 34824476
    activator, site aggcaaaaacAGTAGCATGAAACGTcattaccaat at -246.0 from the transcription start; confirmed evidence (a person inferred or reviewed a computer inference of sequence function based on similarity to a consensus sequence.; site mutation; binding of purified proteins; high-throughput chip-seq evidence; high-throughput rna-seq evidence; chip-seq evidence used in manual assertion). PMID 17233899, 30420454, 9236118, 1346534
    activator when bound to L-leucine, site ttttagccttAAAGATAAAATCCATtttaatttca at -108.0 from the transcription start; strong evidence (automated inference based on similarity to consensus sequences; high-throughput chip-seq evidence; gene expression analysis; high-throughput rna-seq evidence; chip-seq evidence used in manual assertion). PMID 18405378, 30420454
- livJ (promoter livJp, sigma70): livJ, branched chain amino acid/phenylalanine ABC transporter periplasmic binding protein
    repressor when bound to L-leucine, site tggatgagagTCCGGGGTTTTTgttttttggg at -127.0 from the transcription start; confirmed evidence (site mutation; high-throughput chip-seq evidence; a person inferred or reviewed a computer inference of sequence function based on similarity to a consensus sequence.; binding of purified proteins; gene expression analysis; high-throughput rna-seq evidence; chip-seq evidence used in manual assertion). PMID 1532173, 1729203, 30420454, 7751276, 8521047
- livKHMGF (promoter livKp1, sigma70): livK, L-leucine/L-phenylalanine ABC transporter periplasmic binding protein; livH, branched chain amino acid/phenylalanine ABC transporter membrane subunit LivH; livM, branched chain amino acid/phenylalanine ABC transporter membrane subunit LivM; livG, branched chain amino acid/phenylalanine ABC transporter ATP binding subunit LivG; livF, branched chain amino acid/phenylalanine ABC transporter ATP binding subunit LivF
    repressor; weak evidence (high-throughput chip-seq evidence; gene expression analysis; high-throughput rna-seq evidence). PMID 1729203, 30420454, 7017282
- dadAX (promoter dadAp2, sigma70): dadA, D-amino acid dehydrogenase; dadX, alanine racemase 2
    repressor, site aaagggcgttCAGCAGGAGATACTAaagacgccat at -106.0 from the transcription start; confirmed evidence (a person inferred or reviewed a computer inference of sequence function based on similarity to a consensus sequence.; binding of purified proteins; site mutation; high-throughput chip-seq evidence; gene expression analysis; high-throughput rna-seq evidence; chip-seq evidence used in manual assertion). PMID 10216857, 30420454, 8955407
    repressor, site cgcttctgaaCGGAATTTTATGCTGgataaaaagg at -136.0 from the transcription start; confirmed evidence (a person inferred or reviewed a computer inference of sequence function based on similarity to a consensus sequence.; binding of purified proteins; site mutation; automated inference based on sequence pattern discovery; high-throughput chip-chip evidence; high-throughput chip-seq evidence; gene expression analysis; high-throughput expression microarray evidence; high-throughput rna-seq evidence; chip-seq evidence used in manual assertion; high-throughput dna affinity purification (dap) sequencing). PMID 10216857, 19052235, 30420454, 8955407, 34824476
    repressor, site ttcttattatCAGAGTGCCACTAATccgcttctga at -162.0 from the transcription start; confirmed evidence (a person inferred or reviewed a computer inference of sequence function based on similarity to a consensus sequence.; binding of purified proteins; site mutation; high-throughput chip-seq evidence; gene expression analysis; high-throughput rna-seq evidence; chip-seq evidence used in manual assertion; high-throughput dna affinity purification (dap) sequencing). PMID 10216857, 30420454, 8955407, 34824476
    repressor, site cgcgtcgccgGAGAATTTTTTTCTTtgcgatttct at -193.0 from the transcription start; confirmed evidence (a person inferred or reviewed a computer inference of sequence function based on similarity to a consensus sequence.; binding of purified proteins; site mutation; automated inference based on sequence pattern discovery; high-throughput chip-chip evidence; high-throughput chip-seq evidence; gene expression analysis; high-throughput expression microarray evidence; high-throughput rna-seq evidence; chip-seq evidence used in manual assertion). PMID 10216857, 19052235, 30420454, 8955407
    repressor, site tctctgtgtgGAGCACCTCATTTCAagcatagaac at -241.0 from the transcription start; confirmed evidence (a person inferred or reviewed a computer inference of sequence function based on similarity to a consensus sequence.; binding of purified proteins; site mutation; high-throughput chip-seq evidence; gene expression analysis; high-throughput rna-seq evidence; chip-seq evidence used in manual assertion). PMID 10216857, 30420454, 8955407
    repressor, site acgcgcacctCATTGTTGTCGGCGCtctctgtgtg at -266.0 from the transcription start; confirmed evidence (a person inferred or reviewed a computer inference of sequence function based on similarity to a consensus sequence.; binding of purified proteins; site mutation; high-throughput chip-seq evidence; gene expression analysis; high-throughput rna-seq evidence; chip-seq evidence used in manual assertion). PMID 10216857, 30420454, 8955407
    repressor, site ctgggaagtgGTGTGGTAGGCGTTGccagcgcctg at 79.0 from the transcription start; confirmed evidence (a person inferred or reviewed a computer inference of sequence function based on similarity to a consensus sequence.; binding of purified proteins; site mutation; high-throughput chip-seq evidence; gene expression analysis; high-throughput rna-seq evidence; chip-seq evidence used in manual assertion). PMID 10216857, 30420454, 8955407
    repressor, site agtggctatgCGAGTTGTCATACTGggaagtggtg at 57.0 from the transcription start; confirmed evidence (a person inferred or reviewed a computer inference of sequence function based on similarity to a consensus sequence.; binding of purified proteins; site mutation; high-throughput chip-seq evidence; gene expression analysis; high-throughput rna-seq evidence; chip-seq evidence used in manual assertion). PMID 10216857, 30420454, 8955407
    repressor, site aagatgtgatTAGATTATTATTCTTttactgtatc at 10.0 from the transcription start; confirmed evidence (a person inferred or reviewed a computer inference of sequence function based on similarity to a consensus sequence.; binding of purified proteins; site mutation; automated inference based on sequence pattern discovery; high-throughput chip-chip evidence; high-throughput chip-seq evidence; gene expression analysis; high-throughput expression microarray evidence; high-throughput rna-seq evidence; chip-seq evidence used in manual assertion). PMID 10216857, 19052235, 30420454, 8955407
    repressor, site gcatgttgaaTAATATTTTCAACTGagttatcaag at -23.0 from the transcription start; confirmed evidence (a person inferred or reviewed a computer inference of sequence function based on similarity to a consensus sequence.; binding of purified proteins; site mutation; automated inference based on sequence pattern discovery; high-throughput chip-chip evidence; high-throughput chip-seq evidence; gene expression analysis; high-throughput expression microarray evidence; high-throughput rna-seq evidence; chip-seq evidence used in manual assertion). PMID 10216857, 19052235, 30420454, 8955407
    repressor, site gccgcagagtCAGGGAGATGTGAGCcagctcacca at -68.0 from the transcription start; confirmed evidence (a person inferred or reviewed a computer inference of sequence function based on similarity to a consensus sequence.; binding of purified proteins; site mutation; high-throughput chip-seq evidence; gene expression analysis; high-throughput rna-seq evidence; chip-seq evidence used in manual assertion). PMID 10216857, 30420454, 8955407
- ompC (promoter ompCp3): ompC, outer membrane porin C
    repressor, site gtttttctgtGGTAGCACAGAATAAtgaaaagtgt at -319.0 from the transcription start; strong evidence (binding of purified proteins; gene expression analysis). PMID 1346534, 8002608
    repressor, site taaagaagggTAAAAAAAACCGAATgcgaggcatc at -283.5 from the transcription start; strong evidence (binding of purified proteins; gene expression analysis). PMID 1346534, 8002608
    repressor, site ggcatccggtTGAAATAGGGGTAAAcagacattca at -254.5 from the transcription start; strong evidence (binding of purified proteins; gene expression analysis). PMID 1346534, 8002608
    repressor, site ttcagaaatgAATGACGGTAATAAAtaaagttaat at -223.5 from the transcription start; strong evidence (binding of purified proteins; gene expression analysis). PMID 1346534, 8002608
    repressor, site tttgttttgaCATTCAGTGCTGTCAaatacttaag at -151.0 from the transcription start; strong evidence (binding of purified proteins; gene expression analysis). PMID 1346534, 8002608
    repressor, site gtatcatattCGTGTTGGATTATTCtgcatttttg at 28.0 from the transcription start; strong evidence (binding of purified proteins; automated inference based on similarity to consensus sequences; gene expression analysis). PMID 1346534, 8002608, 8521047
    repressor, site tttggggagaATGGACTTGCCGACTgattaatgag at 59.0 from the transcription start; strong evidence (binding of purified proteins; gene expression analysis). PMID 1346534, 8002608
    repressor, site agcaaataaaGGCATATAACAGAGGgttaataaca at 121.5 from the transcription start; strong evidence (binding of purified proteins; gene expression analysis). PMID 1346534, 8002608
    repressor, site gagggttaatAACATGAAAGTTAAAgtactgtccc at 143.0 from the transcription start; strong evidence (binding of purified proteins; gene expression analysis). PMID 1346534, 8002608
- stpA (promoter stpAp1, sigma70): stpA, DNA-binding transcriptional repressor StpA with RNA chaperone activity
    activator, site cattttcgcaTAGCGTATATCGCTGgctatgacta at -539.0 from the transcription start; confirmed evidence (binding of purified proteins; high-throughput chip-seq evidence; a person inferred or reviewed a computer inference of sequence function based on similarity to a consensus sequence.; binding of cellular extracts; gene expression analysis; high-throughput rna-seq evidence; chip-seq evidence used in manual assertion). PMID 28057466, 30420454, 8890170, 9006049
    activator, site aatttttattTAGTCAGTTTTTGTAgataaaatat at -490.0 from the transcription start; confirmed evidence (binding of purified proteins; high-throughput chip-seq evidence; a person inferred or reviewed a computer inference of sequence function based on similarity to a consensus sequence.; binding of cellular extracts; gene expression analysis; high-throughput rna-seq evidence; chip-seq evidence used in manual assertion). PMID 28057466, 30420454, 8890170, 9006049
    activator, site aatatataatCTTGAAATTATTCTGagagtttcag at -107.0 from the transcription start; confirmed evidence (high-throughput chip-seq evidence; a person inferred or reviewed a computer inference of sequence function based on similarity to a consensus sequence.; binding of cellular extracts; binding of purified proteins; high-throughput rna-seq evidence; gene expression analysis; chip-seq evidence used in manual assertion). PMID 30420454, 8890170, 9006049
- osmY (promoter osmYp, sigma70): osmY, osmotically inducible protein Y
    repressor, site ctggcacaggAACGTTATCCGGACGttcagttcca at -186.0 from the transcription start; confirmed evidence (high-throughput chip-seq evidence; a person inferred or reviewed a computer inference of sequence function based on similarity to a consensus sequence.; binding of purified proteins; high-throughput rna-seq evidence; gene expression analysis; chip-seq evidence used in manual assertion). PMID 10856246, 30420454, 8253679
    repressor, site agacccgcgaGCATTAATTCTTGCCtccagggcgc at -149.0 from the transcription start; confirmed evidence (high-throughput chip-seq evidence; a person inferred or reviewed a computer inference of sequence function based on similarity to a consensus sequence.; binding of purified proteins; high-throughput rna-seq evidence; gene expression analysis; chip-seq evidence used in manual assertion). PMID 10856246, 30420454, 8253679
- kbl-tdh (promoter kblp, sigma70): kbl, 2-amino-3-ketobutyrate CoA ligase; tdh, threonine dehydrogenase
    activator, site agagacatcaAGTTACACGTTATTTatcctgaatt at -77.0 from the transcription start; weak evidence (automated inference based on similarity to consensus sequences; chip-seq evidence used in manual assertion). PMID 30420454, 8521047
    activator, site gttacacgttATTTATCCTGAATTTtgcagaagtg at -66.5 from the transcription start; confirmed evidence (a person inferred or reviewed a computer inference of sequence function based on similarity to a consensus sequence.; binding of purified proteins; automated inference based on similarity to consensus sequences; gene expression analysis; chip-seq evidence used in manual assertion). PMID 1917830, 30420454, 8521047
- malT (promoter malTp, sigma70): malT, DNA-binding transcriptional activator MalT
    activator; weak evidence (gene expression analysis). PMID 7751276
- aidB (promoter aidBp1, sigma70): aidB, isovaleryl-CoA dehydrogenase and DNA-binding transcriptional repressor
    repressor; strong evidence (a person inferred or reviewed a computer inference of sequence function based on similarity to a consensus sequence.; binding of purified proteins). PMID 8809748
- oppABCDF (promoter oppAp, sigma28): oppA, oligopeptide ABC transporter periplasmic binding protein; oppB, murein tripeptide ABC transporter / oligopeptide ABC transporter inner membrane subunit OppB; oppC, murein tripeptide ABC transporter / oligopeptide ABC transporter inner membrane subunit OppC; oppD, murein tripeptide ABC transporter / oligopeptide ABC transporter ATP binding subunit OppD; oppF, murein tripeptide ABC transporter / oligopeptide ABC transporter ATP binding subunit OppF
    repressor, site tttcaaatgaAACGGAGCTGCCATGctccgtttac at -1818.0 from the transcription start; strong evidence (high-throughput chip-seq evidence; binding of purified proteins; high-throughput rna-seq evidence; chip-seq evidence used in manual assertion). PMID 30420454, 3511033, 8521047
- sdaA (promoter sdaAp, sigma32): sdaA, L-serine deaminase I
    repressor; strong evidence (high-throughput chip-seq evidence; automated inference based on similarity to consensus sequences; high-throughput rna-seq evidence). PMID 30420454, 8521047
- serA (promoter serAp1, sigma70): serA, phosphoglycerate dehydrogenase
    activator; strong evidence (high-throughput chip-seq evidence; binding of purified proteins; high-throughput rna-seq evidence; gene expression analysis). PMID 30420454, 11985712
- osmC (promoter osmCp1, sigma70): osmC, osmotically inducible peroxiredoxin OsmC
    repressor, site aatattttcgCCGGATTTTATTCGGaatatcctgc at -52.0 from the transcription start; confirmed evidence (a person inferred or reviewed a computer inference of sequence function based on similarity to a consensus sequence.; binding of purified proteins; site mutation; gene expression analysis). PMID 9663683
- osmC (promoter osmCp2, sigma38): osmC, osmotically inducible peroxiredoxin OsmC
    activator, site aatattttcgCCGGATTTTATTCGGaatatcctgc at -62.0 from the transcription start; confirmed evidence (a person inferred or reviewed a computer inference of sequence function based on similarity to a consensus sequence.; binding of purified proteins; site mutation; gene expression analysis). PMID 9663683
- gcvTHP (promoter gcvTp, sigma70): gcvT, aminomethyltransferase; gcvH, glycine cleavage system H protein; gcvP, glycine decarboxylase
    activator, site gctcttaataTTGTCTTATTCAAATtgactttctc at -161.0 from the transcription start; strong evidence (site mutation; high-throughput chip-seq evidence; gene expression analysis; high-throughput rna-seq evidence; chip-seq evidence used in manual assertion). PMID 10217490, 30420454, 7665470
- lysU (promoter lysUp1, sigma70): lysU, lysyl-tRNA synthetase
    repressor, site catttaaaccATTTTGATGGTTATTtattagtgat at -58.0 from the transcription start; confirmed evidence (high-throughput chip-seq evidence; a person inferred or reviewed a computer inference of sequence function based on similarity to a consensus sequence.; site mutation; high-throughput rna-seq evidence; chip-seq evidence used in manual assertion). PMID 30420454, 1532173, 7603430, 8521047
- yeiL (promoter yeiLp, sigma38): yeiL, DNA-binding transcriptional activator YeiL
    activator when bound to L-leucine, site atcacaatccAGAATAATTTTTctcttttcca at -120.0 from the transcription start; weak evidence (a person inferred or reviewed a computer inference of sequence function based on similarity to a consensus sequence.; gene expression analysis). PMID 11101674
- glaH-lhgD-gabDTP (promoter csiDp, sigma38): glaH, glutarate dioxygenase GlaH; lhgD, L-2-hydroxyglutarate dehydrogenase; gabD, succinate-semialdehyde dehydrogenase (NADP+) GabD; gabT, 4-aminobutyrate aminotransferase GabT; gabP, 4-aminobutanoate:H+ symporter
    activator when bound to L-leucine; strong evidence (binding of purified proteins; gene expression analysis). PMID 9512707
- serA (promoter serAp2, sigma70): serA, phosphoglycerate dehydrogenase
    repressor when bound to L-leucine; strong evidence (binding of purified proteins; gene expression analysis). PMID 11985712
- rrsC-gltU-rrlC-rrfC (promoter rrsCp1, sigma70): rrsC, 16S ribosomal RNA; gltU, tRNA-Glu(UUC); rrlC, 23S ribosomal RNA; rrfC, 5S ribosomal RNA
    repressor when bound to L-leucine; strong evidence (binding of purified proteins; inferred from direct assay). PMID 16238633
- rrsE-gltV-rrlE-rrfE (promoter rrsEp1, sigma70): rrsE, 16S ribosomal RNA; gltV, tRNA-Glu(UUC); rrlE, 23S ribosomal RNA; rrfE, 5S ribosomal RNA
    effect not stated when bound to L-leucine; weak evidence (gene expression analysis). PMID 16238633
- rrsG-gltW-rrlG-rrfG (promoter rrsGp1, sigma70): rrsG, 16S ribosomal RNA; gltW, tRNA-Glu(UUC); rrlG, 23S ribosomal RNA; rrfG, 5S ribosomal RNA
    effect not stated when bound to L-leucine; weak evidence (gene expression analysis). PMID 16238633
- rrsH-ileV-alaV-rrlH-rrfH (promoter rrsHp1, sigma70): rrsH, 16S ribosomal RNA; ileV, tRNA-Ile(GAU); alaV, tRNA-Ala(UGC); rrlH, 23S ribosomal RNA; rrfH, 5S ribosomal RNA
    effect not stated when bound to L-leucine; weak evidence (gene expression analysis). PMID 16238633
- rrsD-ileU-alaU-rrlD-rrfD-thrV-rrfF (promoter rrsDp1, sigma70): rrsD, 16S ribosomal RNA; ileU, tRNA-Ile(GAU); alaU, tRNA-Ala(UGC); rrlD, 23S ribosomal RNA; rrfD, 5S ribosomal RNA; thrV, tRNA-Thr(GGU); rrfF, 5S ribosomal RNA
    effect not stated when bound to L-leucine; weak evidence (gene expression analysis). PMID 16238633
- hdeAB-yhiD (promoter hdeAp, sigma70): hdeA, periplasmic acid stress chaperone HdeA; hdeB, periplasmic acid stress chaperone HdeB; yhiD, inner membrane protein YhiD
    repressor when bound to L-leucine, site atgacatataCAGAAAACCAGGTTAtaacctcagt at -18.0 from the transcription start; weak evidence (automated inference based on similarity to consensus sequences; gene expression analysis). PMID 18083817
    repressor when bound to L-leucine, site gaaataaaaaTATCTGATTTTGATAttttccatca at -55.0 from the transcription start; weak evidence (automated inference based on similarity to consensus sequences; gene expression analysis). PMID 18083817
    repressor when bound to L-leucine, site cattgtattgAAATAAAAATATCTGattttgatat at -64.0 from the transcription start; weak evidence (automated inference based on similarity to consensus sequences; gene expression analysis). PMID 18083817
    repressor when bound to L-leucine, site ttcctaattgCAGTATCTGATGCATctgtaactca at -97.0 from the transcription start; weak evidence (automated inference based on similarity to consensus sequences; gene expression analysis). PMID 18083817
    repressor when bound to L-leucine, site cagtcgatttAATAAAAATTTCCTAattgcagtat at -116.0 from the transcription start; weak evidence (automated inference based on similarity to consensus sequences; gene expression analysis). PMID 18083817
    repressor when bound to L-leucine, site aatcccctgcTATCAATCTATGCCAaaaacgcgtc at -159.0 from the transcription start; weak evidence (automated inference based on similarity to consensus sequences; gene expression analysis). PMID 18083817
- adhE (promoter adhEp1, sigma70): adhE, fused acetaldehyde-CoA dehydrogenase and Fe-dependent alcohol dehydrogenasealdehyde/alcohol dehydrogenase AdhE
    repressor, site gaagcaaaagCCGGATAATGTTAGCcataaataag at -157.0 from the transcription start; strong evidence (automated inference based on similarity to consensus sequences; gene expression analysis; chip-seq evidence used in manual assertion). PMID 18405378, 30420454
    repressor, site taaaattgctATCATTCGTTATTgttatctagt at -65.0 from the transcription start; strong evidence (automated inference based on similarity to consensus sequences; gene expression analysis; chip-seq evidence used in manual assertion). PMID 18405378, 30420454
    repressor, site ccaaatcataCTACAATTTATTAACtgttagctat at -6.0 from the transcription start; strong evidence (automated inference based on similarity to consensus sequences; gene expression analysis; chip-seq evidence used in manual assertion). PMID 18405378, 30420454
